EC 1.14.12.17, nitric oxide dioxygenase (SABIO-RK enzyme)
Other names: nitric oxide,NAD(P)H:oxygen oxidoreductase
Class: Oxidoreductases > Acting on paired donors with incorporation of molecular oxygen > With NADH or NADPH as one donor, and incorporation of two atoms of oxygen into one donor

Reactions measured:
- NADH + H+ + H2O2 <-> NAD+ + 2 H2O
- NADH + 2 O2 + 2 Nitric oxide <-> NAD+ + H+ + 2 Nitrate
- NADPH + 2 O2 + 2 Nitric oxide <-> H+ + NADP+ + 2 Nitrate
- NADH + H+ + Cumene hydroperoxide <-> NAD+ + H2O + 2-Phenyl-2-propanol
- NADH + H+ + t-Butylhydroperoxide <-> NAD+ + H2O + t-Butanol
- NADH + H+ + (9Z,11E)-(13S)-13-Hydroperoxyoctadeca-9,11-dienoate <-> NAD+ + H2O + 13(S)-HODE
- NAD+ + 2 Fe2+ <-> NADH + H+ + 2 Fe3+
- NADH + S-Nitrosoglutathione <-> NAD+ + Glutathione sulfinamide
- NADH + H+ + Cytochrome c <-> NAD+ + Reduced cytochrome c
- NADH + H+ + Nitrite <-> NAD+ + H2O + Nitric oxide